PIK3CA, phosphatidylinositol-4,5-bisphosphate 3-kinase, catalytic subunit alpha (Homo sapiens)

Lipid-related gene in the LIPID MAPS Proteome Database (LMP001325). Gene ID 5290. UniProt P42336.

Synonyms: CLOVE; CWS5; MCAP; MCM; MCMTC; PI3K; p110-alpha
Alternate names: phosphatidylinositol 4,5-bisphosphate 3-kinase catalytic subunit alpha isoform; PI3K-alpha; PI3-kinase p110 subunit alpha; ptdIns-3-kinase subunit p110-alpha; serine/threonine protein kinase PIK3CA; phosphatidylinositol 3-kinase, catalytic, 110-KD, alpha; phosphoinositide-3-kinase, catalytic, alpha polypeptide; phosphatidylinositol 3-kinase, catalytic, alpha polypeptide; phosphatidylinositol-4,5-bisphosphate 3-kinase 110 kDa catalytic subunit alpha; phosphatidylinositol-4,5-bisphosphate 3-kinase catalytic subunit, alpha isoform
Map Location: 3q26.3
EC Number: 2.7.1.153
Summary: Phosphatidylinositol 3-kinase is composed of an 85 kDa regulatory subunit and a 110 kDa catalytic subunit. The protein encoded by this gene represents the catalytic subunit, which uses ATP to phosphorylate PtdIns, PtdIns4P and PtdIns(4,5)P2. This gene has been found to be oncogenic and has been implicated in cervical cancers. [provided by RefSeq, Jul 2008]
Catalytic Activity: ATP + 1-phosphatidyl-1D-myo-inositol 4,5- bisphosphate = ADP + 1-phosphatidyl-1D-myo-inositol 3,4,5- trisphosphate.
Catalytic Activity: ATP + a protein = ADP + a phosphoprotein.
Disease: Breast cancer (BC) [MIM
Disease: Colorectal cancer (CRC) [MIM
Disease: Congenital lipomatous overgrowth, vascular malformations, and epidermal nevi (CLOVE) [MIM
Disease: Cowden syndrome 5 (CWS5) [MIM
Disease: Hepatocellular carcinoma (HCC) [MIM
Disease: Keratosis, seborrheic (KERSEB) [MIM
Disease: Megalencephaly-capillary malformation-polymicrogyria syndrome (MCAP) [MIM
Disease: Note=PIK3CA mutations are involved in various type of cancer. Most of the cancer-associated mutations are missense mutations and map to one of the three hotspots: Glu-542; Glu-545 and His-1047. Mutated isoforms participate in cellular transformation and tumorigenesis induced by oncogenic receptor tyrosine kinases (RTKs) and HRAS/KRAS. Interaction with HRAS/KRAS is required for Ras-driven tumor formation. Mutations increasing the lipid kinase activity are required for oncogenic signaling. The protein kinase activity may not be required for tumorigenesis.
Disease: Ovarian cancer (OC) [MIM
Function: Phosphoinositide-3-kinase (PI3K) that phosphorylates PtdIns (Phosphatidylinositol), PtdIns4P (Phosphatidylinositol 4- phosphate) and PtdIns(4,5)P2 (Phosphatidylinositol 4,5- bisphosphate) to generate phosphatidylinositol 3,4,5-trisphosphate (PIP3). PIP3 plays a key role by recruiting PH domain-containing proteins to the membrane, including AKT1 and PDPK1, activating signaling cascades involved in cell growth, survival, proliferation, motility and morphology. Participates in cellular signaling in response to various growth factors. Involved in the activation of AKT1 upon stimulation by receptor tyrosine kinases ligands such as EGF, insulin, IGF1, VEGFA and PDGF. Involved in signaling via insulin-receptor substrate (IRS) proteins. Essential in endothelial cell migration during vascular development through VEGFA signaling, possibly by regulating RhoA activity. Required for lymphatic vasculature development, possibly by binding to RAS and by activation by EGF and FGF2, but not by PDGF. Regulates invadopodia formation in breast cancer cells through the PDPK1- AKT1 pathway. Participates in cardiomyogenesis in embryonic stem cells through a AKT1 pathway. Participates in vasculogenesis in embryonic stem cells through PDK1 and protein kinase C pathway. Has also serine-protein kinase activity: phosphorylates PIK3R1 (p85alpha regulatory subunit), EIF4EBP1 and HRAS.
Similarity: Belongs to the PI3/PI4-kinase family. {ECO
Similarity: Contains 1 C2 PI3K-type domain. {ECO
Similarity: Contains 1 PI3K-ABD domain. {ECO
Similarity: Contains 1 PI3K/PI4K domain. {ECO
Similarity: Contains 1 PI3K-RBD domain. {ECO
Similarity: Contains 1 PIK helical domain. {ECO
Subunit: Heterodimer of a catalytic subunit PIK3CA and a p85 regulatory subunit (PIK3R1, PIK3R2 or PIK3R3). Interacts with IRS1 in nuclear extracts. Interacts with RUFY3 (By similarity). Interacts with RASD2 (By similarity). Interacts with APPL1. Interacts with HRAS and KRAS (By similarity). Interaction with HRAS/KRAS is required for PI3K pathway signaling and cell proliferation stimulated by EGF and FGF2 (By similarity).
KEGG pathways: AMPK signaling pathway; Signaling pathways regulating pluripotency of stem cells; cAMP signaling pathway; cGMP-PKG signaling pathway
GO function: 1-phosphatidylinositol-3-kinase activity (IDA); 1-phosphatidylinositol-4-phosphate 3-kinase activity (IBA); ATP binding (IEA); kinase activity (TAS); phosphatidylinositol 3-kinase activity (TAS); phosphatidylinositol-4,5-bisphosphate 3-kinase activity (TAS); protein kinase activator activity (IEA); protein serine/threonine kinase activity (IEA)
GO process: Fc-epsilon receptor signaling pathway (TAS); Fc-gamma receptor signaling pathway involved in phagocytosis (TAS); T cell costimulation (TAS); T cell receptor signaling pathway (TAS); angiogenesis (IEA); blood coagulation (TAS); cardiac muscle contraction (TAS); endothelial cell migration (TAS); epidermal growth factor receptor signaling pathway (TAS); fibroblast growth factor receptor signaling pathway (TAS); glucose metabolic process (IEA); hypomethylation of CpG island (IEA); innate immune response (TAS); insulin receptor signaling pathway (TAS); insulin receptor signaling pathway via phosphatidylinositol 3-kinase (TAS); leukocyte migration (TAS); negative regulation of anoikis (IMP); negative regulation of fibroblast apoptotic process (IEA); negative regulation of neuron apoptotic process (IEA); neurotrophin TRK receptor signaling pathway (TAS); phosphatidylinositol biosynthetic process (TAS); phosphatidylinositol phosphorylation (ISS); phosphatidylinositol-mediated signaling (TAS); phospholipid metabolic process (TAS); platelet activation (TAS); positive regulation of peptidyl-serine phosphorylation (IEA); protein kinase B signaling (IEA); regulation of genetic imprinting (IEA); regulation of multicellular organism growth (IEA); small molecule metabolic process (TAS); vasculature development (TAS)
GO component: cytosol (TAS); lamellipodium (IEA); phosphatidylinositol 3-kinase complex (ISS); phosphatidylinositol 3-kinase complex, class IA (IDA); plasma membrane (IBA)
Domains: Armadillo-type fold; C2 domain; Phosphatidylinositol 3-/4-kinase, catalytic domain; Phosphatidylinositol 3-kinase Ras-binding (PI3K RBD) domain; Phosphatidylinositol 3-kinase adaptor-binding (PI3K ABD) domain; Phosphatidylinositol 3-kinase, C2 domain; Phosphatidylinositol 3/4-kinase, conserved site; Phosphatidylinositol Kinase; Phosphoinositide 3-kinase, accessory (PIK) domain; Protein kinase-like domain; Ubiquitin-related domain